EC 1.1.1.434: 2-dehydro-3-deoxy-L-fuconate 4-dehydrogenase (BRENDA)
Reaction: 2-dehydro-3-deoxy-L-fuconate + NAD+ = 2,4-didehydro-3-deoxy-L-fuconate + NADH + H+
Class: Oxidoreductases > Acting on the CH-OH group of donors > With NAD+ or NADP+ as acceptor
Synonyms: 2-keto-3-deoxy-L-fuconate 4-dehydrogenase, C785_RS13675, NAD+-dependent D-KDP/L-KDF 4-dehydrogenase, XCC 4067